# Constitutive centromere associated network
Organism: Homo sapiens
Source: HGNC, mainclass

Members (17):
1. CENPA, CENPC, CENPH, CENPI, CENPK, CENPL, CENPM, CENPN, CENPO, CENPP, CENPQ, CENPS, CENPT, CENPU, CENPW, CENPX, ITGB3BP